Gsc: innate immunity interactions
Curated in InnateDB. Organism: Mus musculus.

- Tbx21 interacts with Gsc (physical association). two hybrid, epithelial cell, ovary cell line, PMID 20211142